MNXR162934: DTDP-6-deoxy-3,4-keto-hexulose isomerase

Reaction: DTDP-3-dehydro-6-deoxy-alpha-D-galactopyranose (MNXM1092925) = dTDP-4-dehydro-6-deoxy-alpha-D-glucose (MNXM1363974)
Not balanced or not checked.
Compounds:
- DTDP-3-dehydro-6-deoxy-alpha-D-galactopyranose (MNXM1092925; biggM:dtdp3d6dgalp)
- dTDP-4-dehydro-6-deoxy-alpha-D-glucose (MNXM1363974; chebi:57649), C16H22N2O15P2, charge -2, SMILES CC1=CN([C@H]2C[C@H](O)[C@@H](COP(=O)([O-])OP(=O)([O-])O[C@H]3O[C@H](C)C(=O)[C@H](O)[C@H]3O)O2)C(=O)NC1=O

The same reaction in each source database:
- BiGG TDPHEXE (DTDP-6-deoxy-3,4-keto-hexulose isomerase): DTDP-3-dehydro-6-deoxy-alpha-D-galactopyranose = DTDP-4-dehydro-6-deoxy-D-glucose
